Reaction: H(+) + octadecanoate + Cholesterol = cholesteryl octadecanoate + H2O
Mass and charge balanced.
Compounds:
- H(+) (MNXM1; mnx:PROTON), H, charge 1, SMILES [H+]
- octadecanoate (MNXM236; chebi:25629), C18H35O2, charge -1, SMILES CCCCCCCCCCCCCCCCCC(=O)[O-]
- Cholesterol (MNXM726123; sabiorkM:1964), C27H46O, charge 0, SMILES CC(C)CCC[C@@H](C)[C@H]1CC[C@H]2[C@@H]3CC=C4C[C@@H](O)CC[C@]4(C)[C@H]3CC[C@]12C
- cholesteryl octadecanoate (MNXM736463; chebi:82750), C45H80O2, charge 0, SMILES CCCCCCCCCCCCCCCCCC(=O)O[C@H]1CC[C@@]2(C)C(=CC[C@H]3[C@@H]4CC[C@H]([C@H](C)CCCC(C)C)[C@@]4(C)CC[C@@H]32)C1
- H2O (WATER; mnx:WATER), H2O, charge 0, SMILES [H]O[H]

The same reaction in each source database:
- SABIO-RK: H2O + Cholesteryl stearate = Cholesterol + Stearate

Names: sterol esterase
EC numbers: 3.1.1.13 (sterol esterase)
Source identifiers: SABIO-RK 11928
MetaNetX MNXR130923
